toxoflavin biosynthesis

Organisms with evidence: Chlamydia trachomatis, Burkholderia glumae, Escherichia coli str. K-12 substr. MG1655, Saccharomyces cerevisiae, Arabidopsis thaliana, Bacillus subtilis subsp. subtilis str. 168
Source: MetaCyc
The source copy stores no step order; order and directions below are inferred from shared metabolites.

Identifier: PWY-7991
Pathway class: Toxin Biosynthesis
Expected taxonomic range: Bacteria
Key reactions: 1,6-didemethyltoxoflavin N6-methyltransferase; reumycin N1-methyltransferase

Reaction steps:
1. 4 H2O + GTP => 3 H+ + 2 phosphate + 2,5-diamino-6-(5-phospho-D-ribosylamino)pyrimidin-4(3H)-one + formate (EC 3.5.4.25; GTP-CYCLOHYDRO-II-RXN)
   enzyme: GTP cyclohydrolase II [Chlamydia trachomatis], encoded by ribBA (CT_731)
   enzyme: GTP cyclohydrolase II [Burkholderia glumae], encoded by toxB (Q8RS38)
   enzyme: GTP cyclohydrolase II [Escherichia coli], encoded by ribA (b1277); cofactors: Zn2+, Mg2+; inhibited by guanosine tetraphosphate, diphosphate (competitive), XTP; located in cytosol
   enzyme: GTP cyclohydrolase [Saccharomyces cerevisiae], encoded by RIB1 (YBL033C); cofactors: Zn2+
   enzyme: GTP cyclohydrolase [Arabidopsis thaliana], encoded by RIBBA (At5g64300)
2. H+ + H2O + 2,5-diamino-6-(5-phospho-D-ribosylamino)pyrimidin-4(3H)-one => 5-amino-6-(5-phospho-D-ribosylamino)uracil + ammonium (EC 3.5.4.26; RIBOFLAVINSYNDEAM-RXN)
   enzyme: diaminohydroxyphosphoribosylaminopyrimidine deaminase [Escherichia coli], encoded by ribD (b0414); located in cytosol
   enzyme: diaminohydroxyphosphoribosylaminopyrimidine deaminase [Arabidopsis thaliana], encoded by PyrD (At4g20960)
   enzyme: diaminohydroxyphosphoribosylaminopyrimidine deaminase [Burkholderia glumae], encoded by toxE (Q4VSI6)
3. 5-amino-6-(5-phospho-D-ribosylamino)uracil + NADPH + H+ => 5-amino-6-(5-phospho-D-ribitylamino)uracil + NADP+ (EC 1.1.1.193; RIBOFLAVINSYNREDUC-RXN)
   enzyme: 5-amino-6-(5-phosphoribosylamino)uracil reductase [Burkholderia glumae], encoded by toxE (Q4VSI6)
   enzyme: 5-amino-6-(5-phosphoribosylamino)uracil reductase [Escherichia coli], encoded by ribD (b0414); inhibited by isoniazid-NADP (uncompetitive), isoniazid-NADP (competitive); located in cytosol
   enzyme: 5-amino-6-(5-phosphoribosylamino)uracil reductase [Arabidopsis thaliana], encoded by PyrR (F4JBI5)
4. 5-amino-6-(5-phospho-D-ribitylamino)uracil + H2O => 5-amino-6-(D-ribitylamino)uracil + phosphate (EC 3.1.3.104; RIBOPHOSPHAT-RXN)
   enzyme: 5-amino-6-(5-phospho-D-ribitylamino)uracil phosphatase [Escherichia coli], encoded by yigB (b3812), ybjI (b0844); cofactors: Mg2+; located in cytosol
   enzyme: 5-amino-6-(5-phospho-D-ribitylamino)uracil phosphatase [Bacillus subtilis], encoded by ycsE (BSU04040); located in plasma membrane (sensu Gram-positive Bacteria)
5. 5-amino-6-(D-ribitylamino)uracil + glycine => 1,6-didemethyltoxoflavin (RXN-19531)
   no enzyme is linked to this step in the database
6. S-adenosyl-L-methionine + 1,6-didemethyltoxoflavin => reumycin + S-adenosyl-L-homocysteine + H+ (EC 2.1.1.349; RXN-19530)
   enzyme: 1,6-didemethyltoxoflavin N6-methyltransferase [Burkholderia glumae], encoded by toxA (Q9LBJ0)
7. S-adenosyl-L-methionine + reumycin => toxoflavin + S-adenosyl-L-homocysteine + H+ (EC 2.1.1.349; RXN-19529)
   enzyme: reumycin N1-methyltransferase [Burkholderia glumae], encoded by toxA (Q9LBJ0)

Genes (13): ribBA, toxB, ribA, RIB1, RIBBA, ribD, PyrD, toxE, PyrR, yigB, ybjI, ycsE, toxA
